CD74+CD44
Organism: Homo sapiens

Ligands in cell-cell communication lists:
- MIF (Macrophage migration inhibitory factor): listed by CellChatDB v2; MIF signalling; secreted signaling; PMID 29637711, 26175090